D-galactonate degradation

4 reactions in ModelSEED biochemistry, ordered through shared intermediates.

1. unnamed reaction (rxn45881): H2O => D-Galactonate. EC 4.2.1.6
2. D-Galactonate hydro-lyase (rxn02173): D-Galactonate => H2O + 2-Dehydro-3-deoxy-D-galactonate. EC 4.2.1.6; dG'0 -8.6 +/- 0.3 kcal/mol (eQuilibrator)
3. ATP:2-dehydro-3-deoxy-galactonokinase (rxn02429): ATP + 2-Dehydro-3-deoxy-D-galactonate <=> ADP + H+ + 2-Dehydro-3-deoxy-D-galactonate 6-phosphate. EC 2.7.1.178, 2.7.1.58; dG'0 -3.6 +/- 1.5 kcal/mol (dGPredictor)
4. 2-dehydro-3-deoxy-D-galactonate-6-phosphate D-glyceraldehyde-3-phosphate-lyase (pyruvate-forming) (rxn00783): 2-Dehydro-3-deoxy-D-galactonate 6-phosphate <=> Pyruvate + Glyceraldehyde3-phosphate. EC 4.1.2.21, 4.1.2.55; dG'0 3.3 +/- 0.0 kcal/mol (openTECR)

Classes: Sugar Acid Degradation; Sugar Derivative Degradation; Carboxylate Degradation; Secondary Metabolite Degradation; Degradation/Utilization/Assimilation